# LtbR regulon

Organism: Rhodococcus opacus B4
Source: RegPrecise 3
Regulator type: Transcription factor
Regulation mode: repressor
Size: 3 genes in 2 operons
Method: comparative genomics reconstruction; positions are relative to the first gene's start codon

Regulated operons:
- ltbR. Site: TATGCGAGAAAGTGGTATC at -24 (score 5.7). Genes: ltbR (ROP_65490): Leucine and tryptophan biosynthesis transcriptional regulator LtbR, IclR family.
- leuC-leuD. Site: GATACCACTTTCTCGCATA at -133 (score 5.7). Genes: leuC (ROP_65500): 3-isopropylmalate dehydratase large subunit (EC 4.2.1.33); leuD (ROP_65510): 3-isopropylmalate dehydratase small subunit (EC 4.2.1.33).

Biological process: Leucine biosynthesis
Regulator family: IclR
Regulator locus tag: ROP_65490
Regulog: LtbR - Nocardiaceae
